Schematic overview of three different modes of cell death: apoptosis, necrosis and necroptosis
Dissecting the molecular pathophysiology of drug-induced liver injury. Hui Ye, et al. World J Gastroenterol. 2018 Apr 7;24(13):1373-1385. PMC5889818, F3

Schematic overview of three different modes of cell death: apoptosis, necrosis and necroptosis. When FasL or Tumor necrosis factor-alpha (TNF-α) bind to their death receptors (DRs), death domains of DRs are oligomerized and form death-inducing signalling complex (DISC), which recruits caspase-8. Active caspase 8 cleaves Bid into cleaved Bid (tBid), which translocates to mitochondria and cooperates with Bax. Meanwhile, JNKs are activated by Mitogen-activated protein kinases (MAPKs) and pJNK also translocates to the mitochondria via binding to the Sab protein. ROS accumulation and ATP depletion in the mitochondria aggravate mitochondrial damage and induce membrane permeability transition (MPT), resulting in release of cytochrome C, in turn promoting the activation of caspase-9 and caspase-3. Activated caspase-3 then leads to hepatocyte apoptosis. The extrinsic and intrinsic pathways of hepatocyte apoptosis are linked, because hepatocytes require mitochondrial amplification activating caspase-3 for cell death execution. The mitochondrial injury and MPT are also key factors in cascade of events leading to necrosis. Necroptosis shares the upstream pathway with apoptosis. When cellular inhibitors of apoptosis (cIAPs) are depleted, Receptor interacting protein kinase (RIPK)1 and RIPK3 interact with each other via membrane permeability transition (RHIM) domains to form the necrosome, and further recruit and phosphorylate MLKL to initiate necroptosis.

Automatic matches of the figure's words to Homo sapiens gene names (unchecked): TNF, FADD, TRADD, RIPK1, RIPK3, MLKL, BID
